Organism: Homo sapiens

Regulation collected from pathway and interaction resources:
1. [this gene product] ([this gene product]) activates [this gene product] [HINT, HPRD, HPRD-phos, Kinexus, NetPath, PhosphoSite, SIGNOR, dbPTM, iPTMnet, phosphoELM; PMID 26702831, 35613471, 7687763, 8663427, 18083107, 7518439, 8954948, 16455651, 18046454, 18775312, 8334128, 15485904, 19369195, 19382747]
2. BCR (Breakpoint cluster region protein) acts on [this gene product] [HPRD, PhosphoPoint, Wang; PMID 7529874, 8955135]
3. EGFR (Epidermal growth factor receptor) acts on [this gene product] [DOMINO, HINT, PhosphoPoint, SPIKE; PMID 16273093, 22973453]
4. EZR (Ezrin) activates [this gene product] [DOMINO, HINT, IntAct, Lit-BM-17, SIGNOR, SPIKE; PMID 18046454, 35613471]
5. JAK1 (Tyrosine-protein kinase JAK1) activates [this gene product] [HPRD, NetPath, SPIKE, Wang; PMID 11160325]
6. JAK3 (Tyrosine-protein kinase JAK3) activates [this gene product] [HPRD, SPIKE, Wang; PMID 11160325]
7. SPI1 (Transcription factor PU.1) acts on [this gene product] [SPIKE; PMID 8657143]
8. Signalling regulators without a cited paper, each activates [this gene product]: ANGPT1, KDR, RAC1, TEK, VEGFA [Wang]
9. SP1 (Transcription factor Sp1) induces transcription of [this gene product] [ExTRI, RegNetwork, TRED, TRRUST, DoRothEA confidence A; PMID 1874737, 8657143]
10. SPI1 (Transcription factor PU.1) induces transcription of [this gene product] [ARACNe-GTEx, DoRothEA-A, ExTRI, IntAct, PAZAR, RegNetwork, TRED, TRRUST, DoRothEA confidence A; PMID 7624145, 8657143]
11. RBPJ (Recombining binding protein suppressor of hairless) represses transcription of [this gene product] [TFactS; PMID 15979417]
12. Small molecules without a cited paper, each acts on [this gene product]: 3062316 [CancerDrugsDB]
13. Phosphorylation at Tyr156 by [this gene product] [KEA; PMID 18083107]
14. Phosphorylation at Tyr713 by [this gene product] [HPRD, KEA, PhosphoSite, REACH, RLIMS-P, SIGNOR, phosphoELM; PMID 8663427, 8334128]
15. Phosphorylation at Tyr811 by [this gene product] [HPRD, KEA, PhosphoSite, REACH, SIGNOR, phosphoELM; PMID 8663427, 7687763]
16. Binding partners, no direction known: IL6ST [NetPath, SPIKE, Wang; PMID 7538109]; PIK3R2 [NetPath, Wang; PMID 8954948]

Intercellular roles and location: intracellular, intracellular intercellular related, plasma membrane, receptor
NetPath pathways: Interleukin-11 (IL-11); Interleukin-3 (IL-3); Interleukin-4 (IL-4); Interleukin-6 (IL-6); Kit Receptor; Thymic stromal lymphopoietin (TSLP)

Target: FES
Identifier: P07332
Protein name: Tyrosine-protein kinase Fes/Fps